IL18+IL18R1+IL18RAP
Organism: Homo sapiens
Identifier: complex of O95256_Q13478_Q14116

Regulation collected from pathway and interaction resources:
1. Signalling regulators without a cited paper, each acts on IL18+IL18R1+IL18RAP: IL18 [CellPhoneDB]

Intercellular roles and location: receptor, transmembrane